MNXR196917: reaction in the MetaNetX namespace

Reaction: protoporphyrin IX (MNXM1364476) + 6 e(-) (MNXM861) = protoporphyrinogen IX (MNXM351)
Not balanced or not checked.
Compounds:
- protoporphyrin IX (MNXM1364476; chebi:57306), C34H32N4O4, charge -2, SMILES C=CC1=C(C)C2=N/C1=C\C1=C(C)C(CCC(=O)[O-])=C(/C=C3\N=C(/C=C4\N/C(=C\2)C(C=C)=C4C)C(C)=C3CCC(=O)[O-])N1
- e(-) (MNXM861; chebi:10545)
- protoporphyrinogen IX (MNXM351; chebi:57307), C34H38N4O4, charge -2, SMILES C=CC1=C2CC3=C(C)C(C=C)=C(CC4=C(C)C(CCC(=O)[O-])=C(CC5=C(CCC(=O)[O-])C(C)=C(CC(=C1C)N2)N5)N4)N3

The same reaction in each source database:
- MetaCyc RXN-16330: protoporphyrin IX + 6 H+ + 6 E- => protoporphyrinogen IX
